Drug: Neostigmine methylsulfate (JP19/USP)
KEGG drug D00998
Also called: Bloxiverz (TN); Prostigmin (TN)

Properties:
  Formula: C12H19N2O2. CH3SO4
  Exact mass: 334.1199
  Mol weight: 334.39

Efficacy:
  Parasympathomimetic, Acetylcholinesterase inhibitor

Targets:
  ACHE

Pathways of the targets:
  Glycerophospholipid metabolism (hsa00564)
  Cholinergic synapse (hsa04725)

Class:
  Neuropsychiatric agent
  DG01595  Cholinesterase inhibitor
  DG01593  Acetylcholinesterase inhibitor
  DG01719  Parasympathomimetic agent

Products:
  NEOSTIGMINE (Dr.Reddy's Laboratories), NEOSTIGMINE (Medical Purchasing Solutions), NEOSTIGMINE METHYLSULFATE (Amneal Pharmaceuticals LLC), NEOSTIGMINE METHYLSULFATE (Amphastar Pharmaceuticals), NEOSTIGMINE METHYLSULFATE (BE Pharmaceuticals), NEOSTIGMINE METHYLSULFATE (Camber Pharmaceuticals), NEOSTIGMINE METHYLSULFATE (Caplin Steriles Limited), NEOSTIGMINE METHYLSULFATE (Civica), NEOSTIGMINE METHYLSULFATE (Dr.Reddys Laboratories), NEOSTIGMINE METHYLSULFATE (Endo USA), NEOSTIGMINE METHYLSULFATE (Eugia US LLC), NEOSTIGMINE METHYLSULFATE (Gland Pharma Limited), NEOSTIGMINE METHYLSULFATE (HF Acquisition Co LLC), NEOSTIGMINE METHYLSULFATE (Henry Schein), NEOSTIGMINE METHYLSULFATE (Heritage Pharmaceuticals Inc. d/b/a Avet Pharmaceuticals), NEOSTIGMINE METHYLSULFATE (Hikma Pharmaceuticals USA), NEOSTIGMINE METHYLSULFATE (Hikma Pharmaceuticals USA), NEOSTIGMINE METHYLSULFATE (Hikma Pharmaceuticals USA), NEOSTIGMINE METHYLSULFATE (Hikma Pharmaceuticals USA), NEOSTIGMINE METHYLSULFATE (Indoco Remedies Limited), NEOSTIGMINE METHYLSULFATE (Medical Purchasing Solutions), NEOSTIGMINE METHYLSULFATE (Medical Purchasing Solutions), NEOSTIGMINE METHYLSULFATE (Medical Purchasing Solutions), NEOSTIGMINE METHYLSULFATE (Medical Purchasing Solutions), NEOSTIGMINE METHYLSULFATE (Meitheal Pharmaceuticals), NEOSTIGMINE METHYLSULFATE (Nivagen Pharmaceuticals), NEOSTIGMINE METHYLSULFATE (ProPharma Distribution), NEOSTIGMINE METHYLSULFATE (Sagent Pharmaceuticals), NEOSTIGMINE METHYLSULFATE (Somerset Therapeutics), NEOSTIGMINE METHYLSULFATE (Xellia Pharmaceuticals USA LLC), NEOSTIGMINE METHYLSULFATE (Xiromed LLC)

Classification:
  Anatomical Therapeutic Chemical (ATC) classification > N NERVOUS SYSTEM > N07 OTHER NERVOUS SYSTEM DRUGS > N07A PARASYMPATHOMIMETICS > N07AA Anticholinesterases > N07AA01 Neostigmine
  Anatomical Therapeutic Chemical (ATC) classification > S SENSORY ORGANS > S01 OPHTHALMOLOGICALS > S01E ANTIGLAUCOMA PREPARATIONS AND MIOTICS > S01EB Parasympathomimetics > S01EB06 Neostigmine
  Therapeutic category of drugs in Japan > 1  Agents affecting nervous system and sensory organs > 12  Agents affecting peripheral nervous system > 123  Autonomic nervous system agents > 1233  Neostigmines
  Classification of Japanese OTC drugs > Agents for ophthalmologic use > 62 General eye drops
  Risk category of Japanese OTC drugs > Third-class OTC drugs > Inorganic and organic chemicals > Neostigmine
  Drug groups > Neuropsychiatric agent > DG01595  Cholinesterase inhibitor > DG01593  Acetylcholinesterase inhibitor > DG00987  Neostigmine
  Drug groups > Neuropsychiatric agent > DG01719  Parasympathomimetic agent > DG00987  Neostigmine
  Target-based classification of drugs > Enzymes > Hydrolases (EC3) > Carboxylic-ester hydrolases > ACHE
  Drugs listed in the Japanese Pharmacopoeia > Chemicals

Comment:
  Physostigmine derivative
  Same as: C08200
  Therapeutic category: 1233
  ATC code: N07AA01 S01EB06
  Chemical structure group: DG00987
  Product (DG00987): D00995<JP> D00998<JP/US>
  Product (mixture): D04114<JP> D09186<JP>

Cross-references:
  CAS: 51-60-5
  PubChem: 7848061
  ChEBI: 7516
  LigandBox: D00998
  J-GLOBAL: J262.808B
